Caption: Composition and mechanism of immunological tolerance of MSC-EVs in systemic lupus erythematosus. MSC-EVs are spheroidal shaped and two-layer lipid particles containing various types of protein, lipids, DNAs, non-coding RNAs, miRNAs, and mRNA, which cause genetic information exchange by various of signal pathway and reprogramming of the recipient cell. MSC-EVs can suppress the differentiation and proliferation of B cell by PI3K-AKT pathway, and reduce production of IL-10. Similarly, T cells play the suspensive role on the proliferation and maturation, while reduce production of Th17 and Th1, and improve function of Treg and Th2 through the TGF-β/NF-κB pathway. EVs can suppress the proliferation and maturation of DCs and induce tolerable DCs with low expression of costimulatory makers. Macrophages can transform to anti-inflammatory M2 phenotype after treating by MSC-EVs through the PI3K/AKT pathway. EVs can suppress the proliferation, differentiation and cytotoxicity of NK cells in a TGF-β dependent manner. MSC-EVs play an important role in the pathogenesis of autoimmune diseases, including SLE, graft versus host disease, experimental autoimmune encephalomyelitis, etc.
Paper: Immunomodulatory Effect of MSCs and MSCs-Derived Extracellular Vesicles in Systemic Lupus Erythematosus. Chunjuan Yang, et al. Front Immunol. 2021;12:714832. PMC8481702, F1
Pathway figure: Immunomodulatory Effect of MSCs and MSCs-Derived Extracellular Vesicles in Systemic Lupus Erythematosus
